YNCB0011C (SGD:S000006769)
GO-CAM causal activity model. Organism: Saccharomyces cerevisiae S288C.

Annotated activities:
- YNCB0011C acts in translational elongation [PMID 9023104]
- YNCB0011C has triplet codon-amino acid adaptor activity [PMID 9023104]
Other statements:
- YNCB0011C (located in cytosol) [PMID 9023104]